Chlorproethazine
KEGG drug group DG00873

Class:
Neuropsychiatric agent
DG03200  Antipsychotic agent
DG01905  Phenothiazine antipsychotics

Members:
D07308  Chlorproethazine (INN)
D07685  Chlorproethazine hydrochloride

Comment:
ATC code: N05AA07
